ankyrin repeat domain-containing protein 11/12
KEGG ortholog K21436
Symbol: ANKRD11_12

Diseases:
- KBG syndrome (H02327)

Functional classification:
- KEGG Orthology (KO) > Brite Hierarchies > Protein families: genetic information processing > Chromosome and associated proteins
- Chromosome and associated proteins > Eukaryotic type > Histone modification proteins > HDAC complexes > Other HDAC associated proteins

Genes in model organisms:
- Homo sapiens (human): ANKRD12, ANKRD11
- Mus musculus (house mouse): Ankrd12, Ankrd11
- Drosophila melanogaster (fruit fly): CG10984
- Rattus norvegicus (rat): Ankrd12, Ankrd11
- Danio rerio (zebrafish): ankrd11, ankrd12

References:
- Zhang A et al. Identification of a novel family of ankyrin repeats containing cofactors for p160 nuclear receptor coactivators. J Biol Chem 279:33799-805 (2004) doi:10.1074/jbc.M403997200
